dTDP 1-ester with 2,6-dideoxy-L-erythro-hexopyranos-3-ulose (cpd08729) in ModelSEED biochemistry

formula C16H22N2O14P2, charge -2, mass 528.0; SMILES Cc1cn([C@H]2C[C@H](O)[C@@H](COP(=O)([O-])OP(=O)([O-])O[C@@H]3CC(=O)[C@@H](O)[C@H](C)O3)O2)c(=O)[nH]c1=O; InChIKey CZNNQWMLAHSKRA-NVAFIHLTSA-L

Synonyms: dTDP-2,6-dideoxy-L-erythro-hexos-3-ulose

KEGG C11932

Formed in:
- dTDP-L-megosamine => dTDP 1-ester with 2,6-dideoxy-L-erythro-hexopyranos-3-ulose (rxn04304)
- dTDP-4-oxo-2,6-dideoxy-L-mannose <=> dTDP 1-ester with 2,6-dideoxy-L-erythro-hexopyranos-3-ulose (rxn14295, EC 5.3.1.-)
- dTDP-beta-L-daunosamine => dTDP 1-ester with 2,6-dideoxy-L-erythro-hexopyranos-3-ulose (rxn14366, EC 2.6.1.-)
- dTDP-L-ristosamine => dTDP 1-ester with 2,6-dideoxy-L-erythro-hexopyranos-3-ulose (rxn39913)
Consumed in:
- dTDP 1-ester with 2,6-dideoxy-L-erythro-hexopyranos-3-ulose => 2 H+ + dTDP 1-ester with (6S)-5,6-dihydro-4-hydroxy-6-methyl-5-oxo-2H-pyran (rxn04303)